# KNL1
Organism: Homo sapiens
Identifier: Q8NG31
Protein name: Outer kinetochore KNL1 complex subunit KNL1

Regulation collected from pathway and interaction resources:
- AURKB (Aurora kinase B) inhibits KNL1 [HPRD, PhosphoSite, SIGNOR, Sparser, iPTMnet, phosphoELM; PMID 20471944, 29623276]
- PLK1 (Serine/threonine-protein kinase PLK1) acts on KNL1 [PhosphoSite; PMID 24363448]
- Signalling regulators without a cited paper, each acts on KNL1: TTK [KEGG-MEDICUS, iPTMnet]
- Phosphorylation at Ser24 by AURKB [PhosphoSite, SIGNOR; PMID 20471944]
- Phosphorylation at Ser60 by AURKB [HPRD, PhosphoSite, SIGNOR, Sparser, phosphoELM; PMID 20471944, 29623276]
- Phosphorylation at Thr875 by PLK1 [PhosphoSite]
- Binding partners, no direction known: DSN1 [HINT, HPRD; PMID 23334297, 26496610, 33961781, 38459127, 15502821]; MIS12 [HINT, HPRD, Lit-BM-17; PMID 23334297, 26496610, 35271311, 38459127, 15502821, 15371340, 20360068, 21199919]; NDC80 [HINT, Lit-BM-17; PMID 21199919, 26496610, 33961781]; NSL1 [HINT, Lit-BM-17; PMID 20231385, 21199919, 24530301, 26496610, 33961781, 38459127, 26186194]; PPP1CA [HINT, HPRD, IntAct, Lit-BM-17, SPIKE; PMID 19389623, 30100357, 33961781, 15231748, 26186194]; PPP1CC [HINT, IntAct; PMID 20231380, 33961781]; SPC24 [HINT, Lit-BM-17; PMID 23334297, 26496610, 33961781, 26186194]; SPC25 [HINT, Lit-BM-17; PMID 23334297, 26496610, 33961781, 26186194]; ZWINT [HINT, Lit-BM-17, SPIKE; PMID 17981135, 21199919, 26496610, 33961781, 38459127, 15824131, 20360068, 26186194, 17145710]

Intercellular roles and location: intracellular, transmembrane, transmembrane predicted
NetPath pathways: Thymic stromal lymphopoietin (TSLP)